One subsystem of Published model iRS1563, a genome-scale metabolic model of Zea mays: 28 reactions and 31 genes.
The model file names no subsystems; reactions are grouped by the subsystem or pathway that their identifiers have in BiGG, VMH, KEGG or MetaCyc, so a group may be only a fragment of its pathway.

- H+ + Malonyl-CoA + Palmitoyl-CoA → CoA + CO2 + 3-Oxostearoyl-CoA in the cytoplasm. rxn07572, no gene assigned.
- NADPH + H+ + 3-Oxostearoyl-CoA → NADP+ + 3-Hydroxyoctadecanoyl-CoA in the cytoplasm. rxn07573, no gene assigned.
- 3-Hydroxyoctadecanoyl-CoA → H2O + (2E)-Octadecenoyl-CoA in the cytoplasm. enoyl-coa hydratase (c18:0), encoded by LOC100193712 and GRMZM2G113852 and GRMZM2G057231.
- NADPH + H+ + (2E)-Octadecenoyl-CoA → NADP+ + Stearoyl-CoA in the cytoplasm. rxn07575, encoded by LOC103634830.
- Oxygen + 2 H+ + Stearoyl-CoA + 2 Ferrocytochrome b5 → 2 H2O + Oleoyl-CoA + 2 Ferricytochrome b5 in the cytoplasm. steroyl-CoA,hydrogen-donor:oxygen oxidoreductase, encoded by LOC100285733.
- H2O + Oleoyl-CoA → CoA + H+ + (9Z)-Octadecenoic acid in the cytoplasm. Oleoyl-CoA hydrolase, encoded by LOC100192064.
- H2O + Stearoyl-CoA → CoA + H+ + Octadecanoic acid in the cytoplasm. Stearoyl-CoA hydrolase, encoded by LOC103635163.
- FAD + (6Z,9Z,12Z,15Z,18Z,21Z)-Tetracosahexaenoyl-CoA → FADH2 + (2E,6Z,9Z,12Z,15Z,18Z,21Z)-Tetracosahepta-2,6,9,12,15,18,21-enoyl- in the cytoplasm. rxn07724, encoded by LOC100285945.
- FAD + (6Z,9Z,12Z,15Z,18Z)-Tetracosapentaenoyl-CoA → FADH2 + (2E,6Z,9Z,12Z,15Z,18Z)-Tetracosahexa-2,6,9,12,15,18-enoyl-CoA in the cytoplasm. rxn07740, encoded by LOC100383381.
- NAD+ + (6Z,9Z,12Z,15Z,18Z)-3-Hydroxytetracosapenta-6,9,12,15,18-enoyl-CoA ⇌ NADH + H+ + (6Z,9Z,12Z,15Z,18Z)-3-Oxotetracosapenta-6,9,12,15,18-enoyl-CoA in the cytoplasm. rxn07742, encoded by LOC100283397 or LOC100283397.
- H2O + Eicosanoyl-CoA → CoA + H+ + Icosanoic acid in the cytoplasm. Icosanoyl-CoA hydrolase, encoded by LOC100192579.
- H2O + Linoleoyl-CoA → CoA + H+ + Linoleate in the cytoplasm. Linoleoyl-CoA hydrolase, encoded by LOC100382823 and GRMZM2G031647 and LOC100277520 and AC233887.1_FG006 and LOC100286172.
- H2O + (9Z,12Z,15Z)-Octadecatrienoyl-CoA → CoA + H+ + (9Z,12Z,15Z)-Octadecatrienoic acid in the cytoplasm. rxn11713, encoded by LOC100191764.
- H2O + (5Z,8Z,11Z,14Z,17Z)-Icosapentaenoyl-CoA → CoA + H+ + (5Z,8Z,11Z,14Z,17Z)-Icosapentaenoic acid in the cytoplasm. rxn11714, encoded by LOC100284671.
- H2O + (4Z,7Z,10Z,13Z,16Z,19Z)-Docosahexaenoyl-CoA → CoA + H+ + (4Z,7Z,10Z,13Z,16Z,19Z)-Docosahexaenoic acid in the cytoplasm. rxn11715, encoded by LOC100282748.
- H2O + gamma-Linolenoyl-CoA → CoA + H+ + (6Z,9Z,12Z)-Octadecatrienoic acid in the cytoplasm. rxn11716, encoded by LOC732816.
- H2O + 8,11,14-Eicosatrienoyl-CoA → CoA + H+ + (8Z,11Z,14Z)-Icosatrienoic acid in the cytoplasm. rxn11717, encoded by LOC103648286 or LOC103648286.
- H2O + Arachidonyl-CoA → CoA + H+ + (5Z,8Z,11Z,14Z)-Icosatetraenoic acid in the cytoplasm. rxn11718, encoded by GRMZM2G042269.
- H2O + Docosanoyl-CoA → CoA + H+ + Docosanoic acid in the cytoplasm. rxn11719, encoded by LOC103625850 and aos1 and aos2.
- H2O + Tetracosanoyl-CoA → CoA + H+ + Tetracosanoic acid in the cytoplasm. rxn11720, encoded by GRMZM2G062029 or (GRMZM2G062029 and GRMZM2G062029).
- H2O + Icosenoyl-CoA → CoA + H+ + Icosenoic acid in the cytoplasm. rxn11721, encoded by LOC100283443.
- H2O + Docosenoyl-CoA → CoA + H+ + (13Z)-Docosenoic acid in the cytoplasm. rxn11722, no gene assigned.
- H2O + Tetracosenoyl-CoA → CoA + H+ + (15Z)-Tetracosenoic acid in the cytoplasm. rxn11723, encoded by LOC100193777 and LOC100193777.
- H2O + (7Z,10Z,13Z,16Z,19Z)-Docosapentaenoyl-CoA → CoA + H+ + (7Z,10Z,13Z,16Z,19Z)-Docosa-7,10,13,16,19-pentaenoic acid in the cytoplasm. rxn11724, encoded by LOC103641146.
- H2O + (11Z,14Z)-Icosadienoyl-CoA → CoA + H+ + Icosadienoic acid in the cytoplasm. rxn11725, encoded by GRMZM2G078894.
- H2O + (7Z,10Z,13Z,16Z)-Docosatetraenoyl-CoA → CoA + H+ + 7,10,13,16-Docosatetraenoic acid in the cytoplasm. rxn11726, encoded by LOC100283443.
- H2O + (11Z,14Z,17Z)-Icosatrienoyl-CoA → CoA + H+ + Icosatrienoic acid in the cytoplasm. rxn11727, encoded by LOC100272521.
- H2O + (13Z,16Z)-Docosadi-13,16-enoyl-CoA → CoA + H+ + 13,16-Docosadienoic acid in the cytoplasm. rxn11801, encoded by LOC100285945 and LOC100285945.

Genes: LOC100285733, LOC100193712, GRMZM2G113852, GRMZM2G057231, LOC103634830, LOC100285945, LOC100383381, LOC100283397, LOC103635163, LOC100192579, LOC100192064, LOC100382823, GRMZM2G031647, LOC100277520, AC233887.1_FG006, LOC100286172, LOC100191764, LOC100284671, LOC100282748, LOC732816, LOC103648286, GRMZM2G042269, LOC103625850, aos1, aos2, GRMZM2G062029, LOC100283443, LOC100193777, LOC103641146, GRMZM2G078894, LOC100272521

Subsystem: Biosynthesis of unsaturated fatty acids